HOXB2 (homeobox B2)
Homo sapiens, OmniPath curated transcription factor targets

Targets, with the resources that list them (1):
- OTX2 (orthodenticle homeobox 2): CollecTRI, DoRothEA, RegNetwork, SIGNOR, TRED; PMID 9556594
